Activate, calmodulin
Key event 1340, AOP-Wiki

Level of organisation: Molecular
Upstream events: Increase, intracellular calcium
Downstream events: Increase, myosin light chain phosphorylation

Part of:
- Network of SSRIs (selective serotonin reuptake inhibitors) (AOP 214, as key event)
- SSRI (Selective serotonin reuptake inhibitor) to hypertension (AOP 226, as key event)